Translation in an organism that the file does not name
Subsystem of Published model iRS605_fixed, a genome-scale metabolic model of an organism that the file does not name. It holds 1 reaction.
The model file names no subsystems; reactions are grouped by the subsystem or pathway that their identifiers have in BiGG, VMH, KEGG or MetaCyc, so a group may be only a fragment of its pathway.

1. pseudouridylate synthase
   alpha-D-Ribose 5-phosphate + Uracil → H2O + Pseudouridine 5'-phosphate  (cytosol)